MNXR151232: glycosylceramidase

Reaction: quercetin 4'-O-beta-D-glucoside + H2O = D-glucose + quercetin
Mass and charge balanced.
EC numbers: 3.2.1.62 (glycosylceramidase)

The same reaction in each source database:
- MetaCyc RXN-13785: quercetin 4'-O-beta-D-glucoside + H2O => quercetin + D-glucopyranose
- SABIO-RK 12360: H2O + Quercetin 4'-O-glucoside = D-Glucose + Quercetin
- ModelSEED rxn46972: H2O + quercetin 4'-O-glucoside = D-Glucose + Quercetin
